erigeroflavanone
Mus musculus, Comparative Toxicogenomics Database, MeSH C529414

Interactions in context:
- erigeroflavanone inhibits the reaction [Hydrogen Peroxide results in increased cleavage of and results in increased activity of CASP3 protein] (PMID 19557877)
- erigeroflavanone inhibits the reaction [Hydrogen Peroxide results in increased phosphorylation of MAPK1 protein] (PMID 19557877)
- erigeroflavanone inhibits the reaction [Hydrogen Peroxide results in increased phosphorylation of MAPK3 protein] (PMID 19557877)
- erigeroflavanone inhibits the reaction [Hydrogen Peroxide results in increased cleavage of PARP1 protein] (PMID 19557877)
